RDS1 regulon
Saccharomyces cerevisiae S288c, YEASTRACT+

Systematic name: YCR106W
Product: Rds1p
Targets: 316 genes: 46 with DNA binding evidence, 274 with expression evidence, 4 with both
Sign: positive means that the factor raises the gene's expression

Chip-on-chip (direct evidence; Harbison 2004, PMID 15343339). Strain S288c. Genes bound (46):
POP7, PEX32, ADH7, RDS1, AAD3, DAS2, FAL1, TVP23, VPS74, FRQ1, VAB2, YEA4, ERG28, TPA1, GLC7, EPL1, BUD27, BLM10, ARI1, MDR1, ERG1, YGR176W, LSM1, COY1, YKL177W,
PSG1, STB6, NFU1, PTM1, YMR103C, STO1, ZWF1, CSL4, YOL166C, MDH2, TRM13, COT1, POS5, YPR126C, YPR127W, MNN2, CPP1, YER138C, YPR158W-A, YDR210C-D, YPR158W-B

Northern blot - wt vs TF mutant (indirect evidence; Akache 2002, PMID 11943786). Strain S288c. Condition: Exponential-phase cells cultivated in SC medium. Genes positively regulated (1):
PDR5

Microarray analysis - wt vs TF mutant (indirect evidence; Reimand 2010, PMID 20385592). Strain S288c. Condition: YPD medium; mid-log phase. Genes negatively regulated (1):
RIM8

Microarray analysis - wt vs TF mutant (indirect evidence; Reimand 2010, PMID 20385592). Strain S288c. Condition: YPD medium; mid-log phase. Genes positively regulated (1):
YML009W-B

RT-PCR - wt vs TF overexpression (indirect evidence; PMID 37544800). Strain BY4742. Condition: YPD medium + 35 mM furfural. Genes positively regulated (10):
SSE2, AAD3, TIR1, OLE1, GPX1, OSW2, HSP82, OYE3, SSA1, TIP1

RNA-seq analysis - TF Over-expression vs WT (indirect evidence; PMID 37544800). Strain BY4742. Condition: Pre-culture for RNA-seq / growth assays: YPD; 30 degrees C; 200 RPM; Cells grown to OD600 in fresh 40 mL YPD before furfural addition. 35 mM furfural added to YPD at OD600. Furfural-treated cells harvested at 2 h, 8 h, and 16 h post-addition;. Genes positively regulated (10):
SSE2, AAD3, TIR1, OLE1, GPX1, OSW2, HSP82, OYE3, SSA1, TIP1

RT-PCR - wt vs TF overexpression (indirect evidence; PMID 37544800). Strain BY4742. Condition: YPD medium + 35 mM furfural. Genes negatively regulated (2):
GCV1, SST2

RNA-seq analysis - TF Over-expression vs WT (indirect evidence; PMID 37544800). Strain BY4742. Condition: Pre-culture for RNA-seq / growth assays: YPD; 30 degrees C; 200 RPM; Cells grown to OD600 in fresh 40 mL YPD before furfural addition. 35 mM furfural added to YPD at OD600. Furfural-treated cells harvested at 2 h, 8 h, and 16 h post-addition;. Genes negatively regulated (2):
GCV1, SST2

RNA seq - wt vs TF overexpression (indirect evidence; PMID 37544800). Strain BY4742. Condition: YPD medium + 35 mM furfural. Genes negatively regulated (3):
ARO9, SPS4, FDH2

Microarray analysis - WT vs TF Deletion (indirect evidence; Reimand 2010, PMID 20385592). Strain BY4741; S288C; R1158. Condition: Standard YPD conditions Dataset ewxtracted from The Longhorn Array Database (LAD). Transcription factor gene deletion. Genes positively regulated (90):
YBR134W, CKS1, YPT10, TSC10, BUD23, IMG2, RDS1, AAD3, THI13, RPC53, PCL2, GCV1, FYV1, DPB4, MTC5, CPR1, RNH202, DXO1, TIF35, RIB3, SEC20, GRH1, SPS1, RBA50, YDR537C,
SMB1, VHR2, RTR1, CDC14, QCR6, ERJ5, RTG2, COG1, LYS5, PEX14, MUP1, YGR079W, MAL12, RPS20, PRS3, ARG4, RPN10, KGD1, ASF1, NNF1, JHD2, PRY2, SIS2, HIF1, MLO50,
SHM2, GIS3, TOS4, NEJ1, BUD8, REH1, DAT1, YOX1, CDC5, ERG5, CTF18, GCV2, CLN1, ERG8, YMR321C, STB1, PCL1, MRPL19, MRPL22, ASI2, NAF1, YNL120C, DMA2, RHO2, AAD15,
HST3, CDC21, RPB8, ISU2, SEC63, FRT1, HSP82, CUP9, SVS1, SSU1, ISR1, NOC4, QCR2, KIN3, HSP26

Microarray analysis - WT vs TF Deletion (indirect evidence; Reimand 2010, PMID 20385592). Strain BY4741; S288C; R1158. Condition: Standard YPD conditions Dataset ewxtracted from The Longhorn Array Database (LAD). Transcription factor gene deletion. Genes negatively regulated (127):
SDS24, YCL042W, GLK1, ATG22, CTO1, HSP30, YCR041W, YCR043C, GYP7, YDL124W, RXT3, STP4, MTF2, RCR2, MAF1, PST1, AIM7, RRG1, TPS2, UBC1, RVB1, ADR1, YDR222W, XRS2, CTS2,
YDR401W, DIT1, YDR431W, YDR433W, PPM1, NPP2, KRE29, MXR1, PIC2, SWI4, SPI1, GSY1, IGD1, SAP4, ARO8, MND1, NUP49, SPO74, OLE1, DST1, STF2, RRP46, TPO2, YGR139W, YGR151C,
RSR1, GTO1, RIE1, YOR1, PXP3, AIM17, YHR180W, SSL2, YIL141W, COX5B, DPH1, AIR1, RCI37, NRE1, YJL017W, REC107, UTR1, OSM1, BFA1, YJR084W, DAN4, SEG2, SFK1, CSE4, GPX1,
HSP104, YPS1, YLR177W, SYM1, GSY2, YLR297W, JIP3, YLR374C, STP3, TSL1, MSS1, RCH1, YMR084W, YMR103C, YPK2, PGM2, GAT2, NDE1, YMR181C, GAD1, TDA1, YNL338W, BNI1, CHS1, YGP1,
BCL1, ARE2, YNR066C, IZH4, LDS2, ECM3, HRK1, TPO4, FRE5, YPL247C, USV1, YDC1, ECM23, CIP1, FLC2, YBL112C, BOI1, YBL083C, NTH2, COQ1, UGA2, CDS1, YRO2, IRC8, CHM7,
LOH1, YLR434C

RNA seq - wt vs TF overexpression (indirect evidence; PMID 37544800). Strain BY4742. Condition: YPD medium + 35 mM furfural. Genes positively regulated (55):
AGP2, CHA1, PRM7, PST1, SED1, HSP42, TSA2, QCR7, SPI1, COS4, STF2, CTT1, TRX2, SOL4, ENO1, QCR10, SOD2, QCR8, MET3, CYC1, DAN1, PIR3, MTD1, PCK1, SSA2,
COX17, ALT1, AHP1, PDC5, TFS1, GSY2, TSA1, PLB2, DDR48, FAA4, GAD1, YGP1, YPT53, POR1, EFM6, COS10, AAD15, MDH2, IZH4, DDR2, LDS2, ALD4, DIP5, LSP1, CTR1,
PRX1, YRO2, HSP26, TDH1, COX26
